MNXR122456: reaction in the MetaNetX namespace

Reaction: (-)-deoxypodophyllotoxin + a reduced flavin + O2 = beta-peltatin + an oxidized flavin + H2O
Not balanced or not checked.
Compounds:
- (-)-deoxypodophyllotoxin (MNXM11338; chebi:4429), C22H22O7, charge 0, SMILES COC1=CC([C@@H]2C3=CC4=C(C=C3C[C@H]3COC(=O)[C@@H]32)OCO4)=CC(OC)=C1OC
- a reduced flavin (MNXM728238; chebi:62787), C12H11N4O2*, charge 0, SMILES [*]N1C2=CC(C)=C(C)C=C2NC2=C1NC(=O)NC2=O
- O2 (MNXM735438; chebi:15379), O2, charge 0, SMILES O=O
- beta-peltatin (MNXM13300; chebi:74867), C22H22O8, charge 0, SMILES COC1=CC([C@@H]2C3=CC4=C(OCO4)C(O)=C3C[C@H]3COC(=O)[C@@H]32)=CC(OC)=C1OC
- an oxidized flavin (MNXM729100; chebi:60531), C12H8N4O2*, charge -1, SMILES [*]N1C2=CC(C)=C(C)C=C2N=C2C(=O)[N-]C(=O)N=C21
- H2O (WATER; mnx:WATER), H2O, charge 0, SMILES [H]O[H]
EC numbers: 1.14.14

The same reaction in each source database:
- MetaCyc RXN-8735: (-)-deoxypodophyllotoxin + a reduced [NADPH-hemoprotein reductase] + dioxygen => beta-peltatin + an oxidized [NADPH-hemoprotein reductase] + H2O
